Curated chemical-gene interactions, Comparative Toxicogenomics Database
Organism: Naja atra

Effects on cell and tissue processes:
- the compound results in decreased phospholipase A2 activity (PMID 27571102)

Compound: varespladib methyl (MeSH C545088)
